PRO3 (SGD:S000000825)
Organism: Saccharomyces cerevisiae S288C
Type: Gene Ontology causal activity model

Annotated activities:
- PRO3 acts in L-proline biosynthetic process [mutant phenotype: PMID 2824433]
- PRO3 has pyrroline-5-carboxylate reductase activity [mutant phenotype: PMID 2824433]
Other statements:
- PRO3 (located in cytoplasm) [direct assay: PMID 7009582]
- PRO3 (located in cytosol) [direct assay: PMID 25112878]